Automatic matches of the figure's words to Homo sapiens gene names (unchecked): TNFSF14, CER1

Caption: Proposed Working Model of the SPL9-DEWAX Signaling Module.SPL9 and DEWAX gene and protein expression levels oscillated in a diurnal cycle, through multiple layers of transcriptional, posttranscriptional, and/or posttranslational regulations. During the day or in the light conditions, SPL9 expression was transcriptionally activated in a miR156-resistant manner, and miR156 and DEWAX expressions were inhibited. SPL9 also upregulated DEWAX expression in the day, forming a negative feedback loop that may be important in moderating the light response in wax synthesis. Furthermore, DEWAX protein was degraded through the 26S proteasome-dependent pathway in the light. During the night or in the dark conditions, miR56 and DEWAX expressions were induced and SPL9 expression was repressed. Furthermore, DEWAX directly interacts with SPL9 to form a heterodimer and inhibit its DNA binding ability. The diurnal gene or protein expression of SPL9 and DEWAX, and SPL9 protein activity regulation by DEWAX may operate together to modulate CER1 rhythmic gene expression and wax synthesis through the light/dark cycle.
Paper: Diurnal Regulation of Plant Epidermal Wax Synthesis through Antagonistic Roles of the Transcription Factors SPL9 and DEWAX. Rong-Jun Li, et al. Plant Cell. 2019 Nov;31(11):2711-2733. PMC6881124, F12
Pathway figure: Proposed Working Model of the SPL9-DEWAX Signaling Module.SPL9 and DEWAX gene and protein expression levels oscillated in a diurnal cycle, through multiple layers of transcriptional, posttranscriptional, and/or posttranslational regulations
